Regulon: NrdR regulon
Species: Eubacterium rectale ATCC 33656
Database: RegPrecise 3
Biological process: Deoxyribonucleotide biosynthesis
Effector: Deoxyribonucleotides
Regulator family: NrdR
Regulator locus tag: EUBREC_1429
Regulog: NrdR - Clostridia-3
Regulator type: Transcription factor
Regulation mode: repressor
Size: 1 genes in 1 operons
Method: comparative genomics reconstruction; positions are relative to the first gene's start codon

Regulated operons:
- nrdD. Sites: CTACAAAATATTGTTG at -284 (score 4.7); CAACAATATCTTGTAT at -253 (score 4.9); ATACTATATATAGTAC at -26 (score 5.5). Genes: nrdD (EUBREC_2400): Ribonucleotide reductase of class III (anaerobic), large subunit (EC 1.17.4.2).
